Automatic matches of the figure's words to Homo sapiens gene names (unchecked): SIRPA, CD47, ZEB1

Caption: Proposed pathway for regulation of endothelial cell signaling by breast cancer cell-derived EVs and a function-blocking CD47 antibody. CD47 is expressed on tumor cell-derived EVs and their target endothelial cells, and the function-blocking CD47 antibody B6H12 could act at both locations. The right panel depicts previously identified CD47-dependent signaling pathways and the newly identified interaction between SIRPα and VEGFR2, which may be direct or mediated by the previously identified direct lateral interaction between CD47 and VEGFR2 (Kaur et al. ). Green arrows indicate targets regulated in their expression or phosphorylation by EVs, and red arrows indicate targets regulated by the CD47 function-blocking antibody
Paper: A function-blocking CD47 antibody modulates extracellular vesicle-mediated intercellular signaling between breast carcinoma cells and endothelial cells. Sukhbir Kaur, et al. J Cell Commun Signal. 2018 Mar;12(1):157-170. PMC5842190, F5
Pathway figure: Proposed pathway for regulation of endothelial cell signaling by breast cancer cell-derived EVs and a function-blocking CD47 antibody
